Acetoin degradation: steps and enzymes across species

Class: Ketone degradation. Curated in 12 organisms.

Members:
- NAD-independent protein lysine deacetylase (EC 3.5.1.-), 8 proteins: N(6)-acetyl-L-lysyl-[protein] + H2O = L-lysyl-[protein] + acetate
- Dihydrolipoyllysine-residue acetyltransferase component of acetoin cleaving system (EC 2.3.1.12), 3 proteins: N(6)-[(R)-dihydrolipoyl]-L-lysyl-[protein] + acetyl-CoA = N(6)-[(R)-S(8)-acetyldihydrolipoyl]-L-lysyl-[protein] + CoA
- Acetoin:2,6-dichlorophenolindophenol oxidoreductase subunit alpha (EC 1.1.1.-), 2 proteins
- Acetoin:2,6-dichlorophenolindophenol oxidoreductase subunit beta (EC 1.1.1.-), 2 proteins
- Acetoin utilization protein AcuA (EC 2.3.1.-), 2 proteins: L-lysyl-[protein] + acetyl-CoA = N(6)-acetyl-L-lysyl-[protein] + CoA + H(+)
- Acetyl-coenzyme A synthetase (EC 6.2.1.1), 2 proteins: acetate + ATP + CoA = acetyl-CoA + AMP + diphosphate
- Dihydrolipoyl dehydrogenase (EC 1.8.1.4), 1 protein: N(6)-[(R)-dihydrolipoyl]-L-lysyl-[protein] + NAD(+) = N(6)-[(R)-lipoyl]-L-lysyl-[protein] + NADH + H(+)
- Acetoin utilization protein AcuB, 1 protein
- Acetaldehyde dehydrogenase 2 (EC 1.2.1.3), 1 protein: an aldehyde + NAD(+) + H2O = a carboxylate + NADH + 2 H(+)
- Acetoin catabolism protein X, 1 protein
